Pathway figure: Regulation of STING expression by CBFB/RUNXIn basal conditions, CBFB acts as a rheostat to fine-tune cGAS-STING pathway activity
Paper: VHL synthetic lethality screens uncover CBF-β as a negative regulator of STING. James A C Bertlin, et al. bioRxiv. 2024 Sep 06;NA(NA). PMC11398426, F7
Automatic matches of the figure's words to Homo sapiens gene names (unchecked): CGAS, VHL, TBK1, IRF3

Caption: Model of regulation of STING expression by CBF-β/RUNXIn basal conditions, CBF-β acts as a rheostat to fine-tune cGAS-STING pathway activity. In the absence of CBF-β/RUNX nuclear translocation, as occurs with sequestration of CBF-β by the lentiviral protein Vif, STING is abundantly expressed, thus amplifying the response to cGAS activation to stimulate signalling through TBK1 and IRF3, ultimately inducing an IFN/ISG-dependent antiviral state. Conversely, CBF-β and RUNX levels are elevated in ccRCC, permitting cell growth. Additionally, CBF-β and RUNX binding at the STING locus suppresses IFN signalling and likely promotes immune escape
